TPH2 (Homo sapiens): relations recorded in Recon X
These relations were computed from reaction records, so a cited paper may support only one of the underlying steps.

TPH2 catalyses a step that follows the step catalysed by ABCA1 [PMID 10727395, 12379098, 14770309, 14770310]; BCKDHB [PMID 10727395, 12379098]; HACD1 [PMID 8602861, 8661012, 10395894, 10721716, 10727395, 12379098 and 1 more]; HACD2 [PMID 8602861, 8661012, 10395894, 10721716, 10727395, 12379098 and 1 more]; OGDH [PMID 3298976, 4074362, 10727395, 12379098]; OGDHL [PMID 3298976, 4074362, 10727395, 12379098]; PDHA1 [PMID 7317032, 10727395, 12379098]; PDHA2 [PMID 7317032, 10727395, 12379098]; PDHB [PMID 7317032, 10727395, 12379098]; QDPR [PMID 3033643, 8262916, 10727395, 10872454, 12379098, 12511643 and 1 more]; SLC16A10 [PMID 10727395, 11827462, 12379098]; SLC6A14 [PMID 10727395, 11133652, 12379098, 12719981, 18195088]; SLC7A5 [PMID 10727395, 12379098, 12511643, 14770309, 14770310, 19816759]; SLC7A6 [PMID 10727395, 12379098, 14770309, 14770310]; SPR [PMID 1883349, 10727395, 10872454, 12379098, 12511643]; TMEM91 [PMID 10727395, 12379098].
TPH2 catalyses a step that precedes the step catalysed by IDO1 [PMID 10564724, 10727395, 12379098]; PCBD1 [PMID 7744010, 8352282, 8444860, 10727395, 10872454, 12379098 and 2 more]; SLC18A2 [PMID 10727395, 12379098, 12827358, 15383652].
TPH2 controls consumption of 5,6,7,8-tetrahydrobiopterin [PMID 10727395, 10872454, 12379098, 12511643]; L-tryptophan [PMID 10727395, 12379098].
TPH2 controls production of 4a-hydroxytetrahydrobiopterin [PMID 10727395, 10872454, 12379098, 12511643]; 5-hydroxy-L-tryptophan [PMID 10727395, 12379098].